EC 1.14.15.4: steroid 11beta-monooxygenase (BRENDA) (part 5 of 6)
Inhibitors (-) in Bos taurus: EDTA (10 mM) [Grant 1955]; KCN (slight inhibitor) [Grant 1955]; phosphate [Grant 1955]; CO [Watanuki 1977, Watanuki 1978]; acetone (10%, v/v, complete inhibition of hydroxylation) [Watanuki 1978]; antiserum (produced by rabbits) [Watanuki 1978]; deoxycorticosterone (competitive substrate inhibition) [Watanuki 1978]; ethanol (10%, v/v, complete inhibition of hydroxylation) [Watanuki 1978]; KCl (total inactivation) [Watanuki 1978]; methanol (10%, v/v, complete inhibition of hydroxylation) [Watanuki 1978]; Metyrapone (competitive substrate inhibition) [Watanuki 1978]; CO (affects 11beta-/19-hydroxylase reaction) [Sato 1978]; Metyrapone (competitive with substrate, affects strongly 11beta-/18-hydroxylation and 11beta-/19-hydroxylation) [Sato 1978]; iron-sulfur protein (adrenodoxin, at high concentrations, 25% inhibition) [Cooper 1973]; Anti-11beta-hydroxylase IgG (polyclonal, raised in rabbits, inhibition of 11-beta/18-hydroxylation and aldosterone synthesis of corticosterone) [Yanigabashi 1986]; Metyrapone [Yanigabashi 1986]; diphosphatidyl glycerol (cardiolipin, dipalmitoyl phasphatidylcholine vesicles, 50% inhibition with 4-5 mol%, complete inhibition at 15 mol%) [Seybert 1990]; phosphatidylcholine (unsaturated increasing dioleoyl/diphytanoyl phosphatidylcholine) [Seybert 1990]; ascorbate (without NADH, inhibition of aldosterone synthetase) [Yanigabashi 1990]; 18-ethynylprogesterone (mechanism-based inhibition; weaker than 18-vinylprogesterone, inhibitor of aldosterone synthesis for both activities, stronger for 18-hydroxylation inhibition) [Delorme 1995]; 18-vinylprogesterone (competitive, potent inhibitor of aldosterone synthesis for both activities, 18-hydroxylation more effected, 65% inhibition of corticosterone and 11-deoxy-18-hydroxycorticosterone production by 0.03 mM; mechanism-based inhibition) [Delorme 1995]; corticosterone (competitive inhibition of 11beta-hydroxylase activity) [Delorme 1995]; 18-ethynylprogesterone mechanism-based inhibition; progesterone analog, time-dependent pseudo-first-order inactivation, concentration dependent [Delorme 1997]; 18-vinylprogesterone mechanism-based inhibition; progesterone analog, with NADPH, time and concentration dependent, irreversible, pseudo-first-order process, covalent binding to and destruction of prosthetic heme group, 5fold more effective than its acetylenic analog 18-ethynylprogesterone [Delorme 1997]; 18-ethynylprogesterone (suicide-substrate of aldosterone biosythesis, inhibits more strongly the 18-hydroxylation step) [Davioud 1998]
Inhibitors (-) in Bos taurus: 18-vinyldeoxycorticosterone (deoxycorticosterone analog, very strong and reversible inhibitor for deoxycorticosterone and corticosterone oxidation, 0.001 mM leads to decrease in corticosterone production with 30% of total activity after 1 min, 100fold more efficient than 18-vinylprogesterone for inhibition of 11beta-hydroxylation step, only 6fold of more inhibition of 18-hydroxylation step) [Davioud 1998]; 18-vinylprogesterone (with 0.001 mM no inhibition detectable, with 0.01 mM 23% decrease in corticosterone production, better suicide-substrate of aldosterone biosythesis than 18-ethynylprogesterone, inhibits more strongly the 18-hydroxylation step) [Davioud 1998]; methyltrienolone (synthetic androgen, used as photoaffinity ligand and substrate analog, covalent binding, 0.1 mM inhibits cortisol synthesis, during photolabeling radioactivity incorporation via radioactive methyltrienolone is blocked by 11-deoxycorticosterone, so it binds to the conserved substrate binding region Trp428-Leu429-Asp430-Arg431 between beta3-sheet and the L-helix analysed by trypsin digest) [Ohnishi 1993]
KM in Bos taurus: 0.02 mM for deoxycorticosterone (identical for both enzymes activities) [Watanuki 1977]; 0.006 mM for deoxycorticosterone (identical for both enzyme activities) [Sato 1978]; 0.013 mM for 4-androstene-3,17-dione (identical for both enzyme activities) [Sato 1978]; 0.005 mM for 11-deoxycorticosterone (dipalmitoyl-phosphatidylcholine vesicles) [Seybert 1990]; 0.01 mM for 11-deoxycorticosterone (dipalmitoyl/diphytanoyl-phosphatidylcholine vesicles) [Seybert 1990]; 0.033 mM for 11-deoxycorticosterone (dipalmitoyl phosphatidylcholine/diphosphatidyl glycerol vesicles) [Seybert 1990]; kinetic parameters only slightly modified by presence of phospholipids, 0.2% soybean lecithin [Delorme 1995]; 0.00087 mM for 11-deoxycorticosterone (without phospholipids) [Delorme 1995]; 0.0011 mM for 11-deoxycorticosterone (with phospholipids) [Delorme 1995]; 0.0015 mM for 11-deoxycorticosterone (+/-0.00008) [Delorme 1995]; 0.0084 mM for corticosterone (without phospholipids) [Delorme 1995]; 0.009 mM for corticosterone (+/-0.0009) [Delorme 1995]; 0.087 mM for corticosterone (with phospholipids) [Delorme 1995]; 0.00197 mM for 11-deoxycorticosterone (+/-0.00026) [Davioud 1998]; 0.0059 mM for corticosterone (+/-0.00018) [Davioud 1998]; 0.0008 mM for 11-deoxycorticosterone (presence of methyltrienolone) [Ohnishi 1993]; 0.002 mM for 11-deoxycorticosterone (absence of methyltrienolone) [Ohnishi 1993]; 0.06-0.09 mM for corticosterone (presence of methyltrienolone) [Ohnishi 1993]
kcat in Bos taurus: 0.3 s-1 for 11-deoxycorticosterone (18-hydroxylation) [Sato 1978]; 1.83 s-1 for 11-deoxycorticosterone (11beta-hydroxylation) [Sato 1978]; 0.133 s-1 for 11-deoxycorticosterone (dipalmitoyl phosphatidylcholine vesicles + diphosphatidyl glycerol) [Seybert 1990]; 0.583 s-1 for 11-deoxycorticosterone (dipalmitoyl phosphatidylcholine vesicles) [Seybert 1990]; 0.0378 s-1 for corticosterone (+/-0.2268, calculatetd from Kcat/Km) [Delorme 1995]; 0.66 s-1 for 11-deoxycorticosterone (+/-2.112, calculatetd from Kcat/Km) [Delorme 1995]
Specific activity in Bos taurus: 0.001061 µmol/min/mg (deoxycorticosterone, 18-hydroxylation activity in) [Watanuki 1977]; 0.01193 µmol/min/mg (deoxycorticosterone, 11beta-hydroxylation activity) [Watanuki 1977]; 0.000171 µmol/min/mg (18-hydroxylation activity, 4% O2, 96% N2) [Watanuki 1978]; 0.000211 µmol/min/mg (18-hydroxylation activity, 21% O2, 79% N2) [Watanuki 1978]; 0.00205 µmol/min/mg (11beta-hydroxylation activity, 4% O2, 96% N2) [Watanuki 1978]; 0.00278 µmol/min/mg (11beta-hydroxylation activity, 21% O2, 79% N2) [Watanuki 1978]; activities of sonicated mitochondria and cholate extract of hydroxylation activities with deoxycotricosterone and 4-androstene-3,17-dione as substrates [Sato 1978]; 1.35-1.36 µmol/min/mg (corticosterone, enzyme incorporated into liposomes) [Lombardo 1982]; 1.38 µmol/min/mg (corticosterone, soluble form of enzyme) [Lombardo 1982]; 0.00003 µmol/min/mg (18-hydroxylation) [Yanigabashi 1986]; 0.0053 µmol/min/mg (11beta-hydroxylation) [Yanigabashi 1986]
Localisation in Bos taurus: mitochondrion [Tomkins 1957, Grant 1955, Watanuki 1977, Watanuki 1978, Sato 1978, Cooper 1973, Tsubaki 1990, Delorme 1995, Delorme 1997, Davioud 1998, Ohnishi 1993]; mitochondrion (cytochrome P-45011beta in inner mitochondrial membrane, adrenodoxin reductase and adrenodoxin are loosely associated, inclusion of purified P-45011beta into phospholipid vesicles mimics the situation in vivo) [Lombardo 1982]; mitochondrion (from zona fasciculata) [Yanigabashi 1986, Seybert 1990, Yanigabashi 1990]; mitochondrion (from zona glomerulosa) [Yanigabashi 1986, Seybert 1990, Yanigabashi 1990]; mitochondrion (inner membrane, all 3 zones) [Ogishima 1989b]; mitochondrion (reconstitution of cytochrome P45011beta, an intrinsic protein of inner membrane, into phospholipid vesicles via detergent dialysis procedure) [Seybert 1990]; mitochondrion (from zona reticularis) [Seybert 1990]; mitochondrion (from zona glomerulosa and fasciculata) [Yanigabashi 1990]
Source tissue in Bos taurus: adrenal gland [Tomkins 1957]; liver [Tomkins 1957]; adrenal cortex [Grant 1955, Watanuki 1977, Watanuki 1978, Sato 1978, Cooper 1973, Lombardo 1982, Yanigabashi 1986, Ogishima 1989b, Seybert 1990, Tsubaki 1990, Yanigabashi 1990, Delorme 1995, Delorme 1997, Davioud 1998, Ohnishi 1993]
Subunits in Bos taurus: x * 47500, SDS-PAGE [Watanuki 1977]; tetramer (4 * 47500, SDS-PAGE) [Watanuki 1977]; x * 48000, SDS-PAGE [Lombardo 1982]; x * 47500 [Yanigabashi 1986]; x * 48500-51500, SDS-PAGE after Sepharose, x * 48400/49500, SDS-PAGE after HPLC [Ogishima 1989b]; x * 46000 [Tsubaki 1990]; x * 48500 major form, x * 49500 isoform, SDS-PAGE [Delorme 1995]
Molecular weight in Bos taurus: 47500 Da (4 * 47500, SDS-PAGE) [Watanuki 1977]; 47500 Da (x * 47500, SDS-PAGE) [Watanuki 1977]; 185000 Da (exclusion chromatography) [Watanuki 1977]; 1000000 Da (glycerol density gradient) [Watanuki 1977]; 48000 Da (x * 48000, SDS-PAGE) [Lombardo 1982]; 47500 Da (x * 47500) [Yanigabashi 1986]; 46000 Da (x * 46000) [Tsubaki 1990]; 48500 Da (x * 48500 major form, x * 49500 isoform, SDS-PAGE) [Delorme 1995]; 49500 Da (x * 48500 major form, x * 49500 isoform, SDS-PAGE) [Delorme 1995]
pH optimum in Bos taurus: 7.4 (assay at) [Tomkins 1957, Grant 1955, Sato 1978, Lombardo 1982, Yanigabashi 1986, Ogishima 1989b, Yanigabashi 1990, Delorme 1995, Davioud 1998, Ohnishi 1993]; 7 (assay at) [Watanuki 1977]
pH range in Bos taurus: 7-7.2 [Tomkins 1957]
Temperature optimum in Bos taurus: 37 °C (assay at) [Tomkins 1957, Grant 1955, Sato 1978, Lombardo 1982, Ogishima 1989b, Ohnishi 1993]; 30 °C (assay at) [Watanuki 1977, Yanigabashi 1986, Yanigabashi 1990, Delorme 1995, Davioud 1998]; 20 °C [Watanuki 1978]; 30 assay at [Delorme 1997]
Temperature range in Bos taurus: 2-50 °C (at 50°C almost no activity) [Watanuki 1978]
Thermal stability in Bos taurus: 2 °C (14% residual activity of 11beta- and 18-hydroxylation) [Watanuki 1978]; 30 °C (after preincubation for 20 min, 27% residual activity, after 60 min 5.7%) [Watanuki 1978]; 50 °C (complete inactivation) [Watanuki 1978]; 30 °C (in presence of phospholipids, catalytic activity stable to extended incubation and increased resistance of hemoprotein to denaturation) [Delorme 1995]
Stability in Bos taurus: deoxycorticosterone stabilizes [Watanuki 1977, Watanuki 1978]; inclusion into phospholipid vesicles stabilizes [Lombardo 1982, Seybert 1990]; phospholipid vesicles, 0.2% soybean lecithin, added to purified P-45011beta for storage and during incubation [Delorme 1995, Delorme 1997]; deoxycorticosterone, protection of enzyme from inactivation by 18-ethynylprogesterone [Delorme 1997]
Storage in Bos taurus: -20°C, 50% glycerol, 1 week, without significant loss of activity [Watanuki 1977]; 4°C, 1 week, without significant loss of activity [Watanuki 1977]; 4°C, sonicated mitochondria, stable [Watanuki 1977]; 4°C, 11 days, both activities decrease considerably in a similar way, deoxycorticosterone delays decline [Watanuki 1978]; -80°C, 59 mM potassium phosphate buffer, pH 7.4, 0.1 mM EDTA, 0.1 mM dithiothreitol, 0.01 mM deoxycorticosterone, 0.3% cholate, 0.3% Tween 20 [Sato 1978]; 4°C, enzyme incorporated into liposomes, stable during 2 weeks [Lombardo 1982]; 4°C, soluble form, loses part of activity in few days, after 2 weeks 1/4 of original activity observed [Lombardo 1982]; -80°C, after ammonium sulfate precipitation, 50 mM potassium phosphate, pH 7.4, 0.1 mM EDTA, 0.1 mM dithiothreitol, 0.5% sodium cholate, 0.5% soybean lecithin, several months, without loss of activity [Delorme 1995]; -80°C, after hydroxyapatite column/FPLC system, 50 mM potassium phosphate, pH 7.4, 0.01% sodium cholate, 0.05% soybean lecithin, 0.01 mM 11-deoxycorticosterone, 0.1 mM dithiothreitol, 0.1 mM EDTA, without loss of activity [Delorme 1995]; -80°C, after octyl-Sepharose, deoxycorticosterone-bound, 50 mM potassium phosphate, pH 7.4, 0.5% sodium cholate, 0.2% Tween 20, 0.01 mM 11-deoxycorticosterone, 0.1 mM dithiothreitol, 0.1 mM EDTA [Delorme 1995, Delorme 1997]; -80°C, 20 mM potassium phosphate buffer, pH 7.4, 0.01 mM 11-deoxycorticosterone, 0.1 mM EDTA, 0.1 mM dithiothreitol, 1%, w/v, sodium cholate [Ohnishi 1993]
Cloning in Bos taurus: 2 P-45011beta cDNAs, pc P-450 11beta-3 and -2, cloned into and expressed in COS-7 cells [Delorme 1995]
Purification in Bos taurus: copurification of 11beta-hydroxylase with 18-hydroxylase, ammonium sulfate, DEAE-chromatography [Watanuki 1977]; copurification of 11beta-/18-hydroxylase with 11beta-/19-hydroxylase, cholate extraction [Sato 1978]; sonication, acetone and butanol extraction, Triton extraction [Cooper 1973]; ammonium sulfate precipitation, octyl-Sepharose adsorption with cholate and phosphotidylcholine extraction [Lombardo 1982]; copurification of 11beta-/18-hydroxylase, cholate extraction, ammonium sulfate precipitation, Tween extraction, octymine-Sepharose [Yanigabashi 1986]; Na-cholate extraction, ammonium sulfate precipitation, aniline-Sepharose chromatography, hydroxylapatite HPLC [Ogishima 1989b]; without ionic detergents, ammonium sulfate fractionation, hexyl agarose [Seybert 1990]; ultracentrifugation, ammonium sulfate precipitation, omega-aminooctyl-Sepharose, adrenodoxin-Sepharose, no glycerol used [Tsubaki 1990]; copurification of P-450 11beta-2 and 11beta-3, ammonium sulfate precipitation, octyl-Sepharose, separation of 2 isoforms by hydroxyapatite column connected to an FPLC system [Delorme 1995, Delorme 1997, Davioud 1998]; RP HPLC for detection of photolabeled peptide after digest with TPCK-treated trypsin of purified cytochrome P-45011beta, which is photolabeled with radioactive methyltrienolone [Ohnishi 1993]
Application in Bos taurus: medicine (inhibitors for P-45011beta, against aldosterone overproduction which leads to oedematous diseases and hypertension) [Delorme 1995, Davioud 1998]; medicine inhibitors for P-45011beta, against aldosterone overproduction which leads to oedematous diseases and hypertension [Delorme 1997]
Names used in Bos taurus: cytochrome P-45011-beta [Ogishima 1989b, Ohnishi 1993]; P-450XIB1 [Ohnishi 1993]
pH Optimum in Bos taurus: 7.4 assay at [Delorme 1997]

Protein in Rattus norvegicus: male, Sprague-Dawley, low sodium, high potassium treated [Ogishima 1989a]; male, Zur:SIV low sodium, high potassium or high sodium, low potassium treated for stimulation or supprssion, respectively [Lauber 1989]; male Wistar [Nagamine 1997]; neonatal and adult [Zhou 1995]; studied in [Kuhn-Velten 1993, Wang 2002, MacKenzie 2002]; Milan hypertensive and normotensive rats [Lloyd-MacGilp 2002]; male Wistar rats with heart failure induced by coronary artery ligation and sham-operated controls, stroke-prone spontaneously hypertensive rats and Wistar Kyoto rats as controls, cyp1a1Ren-2 transgenic rats and Fischer controls, and adult Sprague-Dawley rats [Ye 2005]; male Wistar Kyoto rats [Ye 2008]
Reaction and mechanism in Rattus norvegicus: a steroid + 2 reduced adrenodoxin + O2 + 2 H+ = an 11beta-hydroxysteroid + 2 oxidized adrenodoxin + H2O (11beta-/18-hydroxylation and aldosterone synthesis are catalyzed by 2 distinct forms of cytochrome P-45011beta) [Lauber 1989]
Natural substrates and products in Rattus norvegicus: 11-deoxy-cortisol + reduced ferredoxin + O2 -> cortisol + ferredoxin + H2O [Ye 2005]; 18-hydroxycorticosterone + reduced ferredoxin + O2 -> aldosterone + ferredoxin + H2O [Ye 2005]
Substrates and products in Rattus norvegicus: 11-deoxycorticosterone + reduced adrenal ferredoxin + 2 H+ + 2 O2 -> aldosterone + oxidized adrenal ferredoxin + 2 H2O (49 kDa protein, exclusively in zona glomerulosa, 11beta -hydroxylation, as well as 18-hydroxylation and 18-hydroxydehydrogenation of corticosterone with 18-hydroxydeoxycorticosterone and 18-hydroxycorticosterone as intermediates) [Ogishima 1989a]; 11-deoxycorticosterone + reduced adrenal ferredoxin + 2 H+ + 2 O2 -> aldosterone + oxidized adrenal ferredoxin + 2 H2O (by 49.5 kDa protein from capsular portion, 11beta-/18-hydroxylation by 51.5 kDa protein) [Ogishima 1989a]; 11-deoxycorticosterone + reduced adrenal ferredoxin + O2 -> corticosterone + oxidized adrenal ferredoxin + H2O (by 49.5 kDa protein from capsular portion, 11beta-/18-hydroxylation by 51.5 kDa protein) [Ogishima 1989a]; 11-deoxycorticosterone + reduced adrenal ferredoxin + O2 -> corticosterone + oxidized adrenal ferredoxin + H2O (by 49.5 kDa protein from capsular portion, 11beta-/18-hydroxylation by 51.5 kDa protein; product: 51.5 kDa protein) [Ogishima 1989a]; 11-deoxycorticosterone + reduced adrenal ferredoxin + 2 H+ + 2 O2 -> aldosterone + oxidized adrenal ferredoxin + 2 H2O (49 kDa protein, exclusively in zona glomerulosa, 11beta -hydroxylation, as well as 18-hydroxylation and 18-hydroxydehydrogenation of corticosterone with 18-hydroxydeoxycorticosterone and 18-hydroxycorticosterone as intermediates; product: product of 49 kDa protein) [Lauber 1989]; 11-deoxycorticosterone + reduced adrenal ferredoxin + 2 H+ + 2 O2 -> aldosterone + oxidized adrenal ferredoxin + 2 H2O (51 kDa protein, zona fasciculata and glomerulosa, high sodium and low potassium, 11beta-/18-hydroxylation; product: product of 49 kDa protein) [Lauber 1989]; 11-deoxycorticosterone + reduced adrenal ferredoxin + O2 -> corticosterone + oxidized adrenal ferredoxin + H2O (adrenal) [Nagamine 1997]; metyrapone + ? <=> metyrapol + ? (plasma, product-stereoselective reductive metabolism; product: enantiomers) [Nagamine 1997]; 11-deoxycorticosterone + reduced adrenal ferredoxin + O2 -> corticosterone + oxidized adrenal ferredoxin + H2O (18-/11beta-hydroxylation) [Zhou 1995]; 11-deoxycorticosterone + NADPH + O2 -> 18-hydroxycorticosterone + NADP+ + H2O [Wang 2002]
Cofactors in Rattus norvegicus: NADPH [Ogishima 1989a, Lauber 1989, Nagamine 1997, Wang 2002]; Ferredoxin [Ye 2005]
Activators (+) in Rattus norvegicus: treatment of adult rate ventricular myocytes ACTH and angiotensin II has no stimulatory effect on CYP11B1 and CYP11B2 expression [Ye 2005]; adrenocorticotrophin induces the enzyme in central nervous system tissues, adrenal ectomy does only slightly increase enzyme expression, overview [Ye 2008]
Inhibitors (-) in Rattus norvegicus: Anti-11beta-hydroxylase IgG (cross-reaction with 51 kDa protein) [Lauber 1989]; metyrapol (11beta-hydroxylase inhibition, 40.8% by racemate, 38.1% by (+)-enantiomer and 33.8% by (-)-enantiomer, each 0.4 mM) [Nagamine 1997]; Metyrapone (11beta-hydroxylase, 39.7% inhibition by 0.4 mM) [Nagamine 1997]; no inhibition with Harman, tetrahydronorharman and tetrahydroharman [Kuhn-Velten 1993]; norharman (beta-carboline, high affinity type II ligand to both cytochromes, progesterone binding to CYP17 competitively inhibited) [Kuhn-Velten 1993]; 11beta-hydroxy-dehydroepiandrosterone (50% inhibition at 0.0033 mM) [Wang 2002]; 11beta-hydroxy-progesterone (50% inhibition at 0.0004 mM) [Wang 2002]; 11beta-hydroxy-testosterone (50% inhibition at 0.0017 mM) [Wang 2002]; dexamethasone represses the enzyme in nervous system tissues, overview [Ye 2008]
KM in Rattus norvegicus: 0.0073 mM for 11-deoxycorticosterone (37°C) [Wang 2002]
Specific activity in Rattus norvegicus: several activities of 49.5 and 51.5 kDa proteins for multihydroxylation steps [Ogishima 1989a]; conversion of 11-deoxycorticosterone [Lauber 1989]; 0.00000314 µmol/min/mg (aldosterone production, mitochondria from zona glomerulosa) [Lauber 1989]; 0.0000236 µmol/min/mg (18-hydroxycorticosterone production, mitochondria from zona fasciculata) [Lauber 1989]; 0.000119 µmol/min/mg (18-hydroxycorticosterone production, mitochondria from zona glomerulosa) [Lauber 1989]; 0.00206 µmol/min/mg (18-hydroxydeoxycorticosterone production, mitochondria from zona glomerulosa) [Lauber 1989]; 0.00599 µmol/min/mg (18-hydroxydeoxycorticosterone production, mitochondria from zona fasciculata) [Lauber 1989]; 0.00691 µmol/min/mg (corticosterone production, mitochondria from zona glomerulosa) [Lauber 1989]; 0.00951 µmol/min/mg (corticosterone production, mitochondria from zona fasciculata) [Lauber 1989]; 0.00968 µmol/min/mg (+/-0.00126, 40.8% inhibition by 0.4 mM metyrapol, adrenal tissue) [Nagamine 1997]; 0.00986 µmol/min/mg (+/-0.00044, 39.7% inhibition by 0.4 mM metyrapone, adrenal tissue) [Nagamine 1997]; 0.01011 µmol/min/mg (+/-0.00126, 38.1% inhibition by 0.4 mM (+)-metyrapol, adrenal tissue) [Nagamine 1997]; 0.01081 µmol/min/mg (+/-0.00269, 33.8% inhibition by 0.4 mM (-)-metyrapol, adrenal tissue) [Nagamine 1997]; 0.01633 µmol/min/mg (+/-0.00237, no inhibitor, adrenal tissue) [Nagamine 1997]; CYP11B2 and CYP11B1 expression analysis in male Wistar rats with heart failure induced by coronary artery ligation and sham-operated controls, in stroke-prone spontaneously hypertensive rats and Wistar Kyoto rats as controls, in cyp1a1Ren-2 transgenic rats and Fischer controls, and in isolated adult Sprague-Dawley ventricular myocytes incubated with 11-deoxycorticosterone, overview [Ye 2005]
Localisation in Rattus norvegicus: mitochondrion [Ogishima 1989a, Lauber 1989]; mitochondrion (CYP11B1 in zona fasciculata, CYP11B2 in zona glomerulosa, new CYP11B3) [Zhou 1995]; microsome (CYP17) [Kuhn-Velten 1993]; mitochondrion (CYP11) [Kuhn-Velten 1993]
Source tissue in Rattus norvegicus: adrenal cortex (capsular portion in zona glomerulosa cells, decapsular in zonae fasciculata and reticularis) [Ogishima 1989a, Lauber 1989]; adrenal gland [Nagamine 1997, Ye 2008]; liver [Nagamine 1997]; plasma (pharmacokinetics of metyrapone and metyrapol) [Nagamine 1997]; adrenal cortex [Zhou 1995, Kuhn-Velten 1993, Ye 2005]; brain [Zhou 1995]; testis [Kuhn-Velten 1993]; Leydig cell [Wang 2002]; hippocampus (primary culture of hippocampal neurons isolated from fetus) [MacKenzie 2002]; heart (cardiac tissue from several rat models of cardiovascular pathology, low constitutive expression, which seems to be of no physiologic relevance) [Ye 2005]; no activity in adult ventricular myocyte [Ye 2005]; brain stem [Ye 2008]; central nervous system [Ye 2008]; cerebellum (cerebellar granule layer) [Ye 2008]; cerebral cortex [Ye 2008]; hippocampus [Ye 2008]; hypothalamus [Ye 2008]; tissue expression analysis, overview [Ye 2008]; Purkinje cell [Ye 2008]
Variants in Rattus norvegicus: G59S (mutation in CYP11B3, 5-6fold reduction of activity) [Zhou 1995]
Subunits in Rattus norvegicus: x * 49500 of capsular portion and x * 51500 of capsular and decapsular portion, 11beta-hydroxylase activities, SDS-PAGE [Ogishima 1989a]; x * 49000 and x * 51000, SDS-PAGE [Lauber 1989]; x * 51500, SDS-PAGE [Wang 2002]
Molecular weight in Rattus norvegicus: 49500 Da (x * 49500 of capsular portion and x * 51500 of capsular and decapsular portion, 11beta-hydroxylase activities, SDS-PAGE) [Ogishima 1989a]; 51500 Da (x * 49500 of capsular portion and x * 51500 of capsular and decapsular portion, 11beta-hydroxylase activities, SDS-PAGE) [Ogishima 1989a]; 49000 Da (x * 49000 and x * 51000, SDS-PAGE) [Lauber 1989]; 51000 Da (x * 49000 and x * 51000, SDS-PAGE) [Lauber 1989]; 51500 Da (x * 51500, SDS-PAGE) [Wang 2002]
pH optimum in Rattus norvegicus: 7.4 (assay at) [Ogishima 1989a, Lauber 1989, Nagamine 1997]
Temperature optimum in Rattus norvegicus: 37 °C (assay at) [Ogishima 1989a, Lauber 1989, Nagamine 1997]
Storage in Rattus norvegicus: blood samples, 4°C [Nagamine 1997]
Cloning in Rattus norvegicus: CYP11B3 enzyme cDNA cloned into and expressed in COS-7 cells [Zhou 1995]
Purification in Rattus norvegicus: cholate extraction, hydroxyapatite HPLC [Ogishima 1989a]; octyl-Sepharose chromatography, cholate extraction [Lauber 1989]
Application in Rattus norvegicus: medicine (increased sensitivity of adrenocortical stereoidgenesis to adrenocorticotropic hormone in Milan hypertensive rats, enzyme is not affected) [Lloyd-MacGilp 2002]; analysis (use of primary culture of hippocampal neurons isolated from fetus as a model system to study the regulation of the enzymes responsible for corticoid synthesis) [MacKenzie 2002]
Names used in Rattus norvegicus: CYP11B1 [Lloyd-MacGilp 2002, MacKenzie 2002, Ye 2005, Ye 2008]; 11beta-hydroxylase [Ye 2005, Ye 2008]; Aldosterone synthase [Ye 2005]; CYP11B2 [Ye 2005]

Protein in Curvularia lunata: Boedijn NRRL 2380 [Zuidweg 1968, Suzuki 1993]
Reaction and mechanism in Curvularia lunata: a steroid + 2 reduced adrenodoxin + O2 + 2 H+ = an 11beta-hydroxysteroid + 2 oxidized adrenodoxin + H2O (both hydroxylation activities seem to occur in a single enzyme) [Zuidweg 1968]; a steroid + 2 reduced adrenodoxin + O2 + 2 H+ = an 11beta-hydroxysteroid + 2 oxidized adrenodoxin + H2O (one bifunctional cytochrome P-450, 11beta-/14alpha-hydroxylation) [Suzuki 1993]
Substrates and products in Curvularia lunata: 17alpha,21-dihydroxy-pregn-4-ene-3,20-dione + reduced adrenal ferredoxin + O2 -> 11beta,17alpha,21-trihydroxy-pregn-4-ene-3,20-dione + oxidized adrenal ferredoxin + H2O (i.e. Reichstein's compound, inducer; product: hydrocortisone, 60%, 11beta hydroxylation) [Zuidweg 1968]; 17alpha,21-dihydroxy-pregn-4-ene-3,20-dione + reduced adrenal ferredoxin + O2 -> 14alpha,17alpha,21-trihydroxy-pregn-4-ene-3,20-dione + oxidized adrenal ferredoxin + H2O (i.e. Reichstein's compound, inducer; product: 25%, 14alpha hydroxylation) [Zuidweg 1968]; 11-deoxycortisol + reduced adrenal ferredoxin + O2 -> cortisol + oxidized adrenal ferredoxin + H2O (11beta-hydroxylase activity) [Suzuki 1993]; 11-deoxycortisol + reduced adrenal ferredoxin + O2 -> 14alpha-hydroxy-11-deoxycortisol + oxidized adrenal ferredoxin + H2O (14alpha-hydroxylase activity) [Suzuki 1993]
Cofactors in Curvularia lunata: NADPH [Zuidweg 1968]; NADPH (NADPH-linked cytochrome P-450 reductase) [Suzuki 1993]
Activators (+) in Curvularia lunata: KCN (slight) [Zuidweg 1968]; MnCl2 (causes most of activity to disappear in crude extracts) [Zuidweg 1968]; NAD(P)H (enhance activity of crude extracts that show hydroxylation without any cofactor) [Zuidweg 1968]
Inhibitors (-) in Curvularia lunata: Metyrapone (2 mM) [Zuidweg 1968]; p-chloromercuribenzoate (1 mM) [Zuidweg 1968]; phenazine methosulfate (1 mM, crude extract) [Zuidweg 1968]; CO (strongly) [Suzuki 1993]; HgCl2 (0.2 mM, 50% inhibition) [Suzuki 1993]; ketoconazole [Suzuki 1993]; Metyrapone [Suzuki 1993]; PCMB (0.1 mM, 50% inhibition) [Suzuki 1993]; sodium cholate (0.2% effect nearly 20% inhibition) [Suzuki 1993]; Stilbestrol [Suzuki 1993]; sulfhydryl reagents (strongly) [Suzuki 1993]
KM in Curvularia lunata: lipids such as DLPC required [Suzuki 1993]; 0.077 mM for 11-deoxycortisol (11beta-hydroxylation) [Suzuki 1993]
kcat in Curvularia lunata: 3.45 s-1 for 11-deoxycortisol (11beta-hydroxylation) [Suzuki 1993]
Specific activity in Curvularia lunata: dependent on DLPC concentration, with 0.05 mM maximum activity, 2fold increase with addition of 15% glycerol, 0.6 mM GSH, 0.01 mM FAD and 0.01 mM FMN [Suzuki 1993]
Source tissue in Curvularia lunata: mycelium [Suzuki 1993]
Subunits in Curvularia lunata: x * 60000, SDS-PAGE [Suzuki 1993]
Molecular weight in Curvularia lunata: 60000 Da (x * 60000, SDS-PAGE) [Suzuki 1993]
pH optimum in Curvularia lunata: 8 [Zuidweg 1968]; 7.4 (30 mM sodium phosphate buffer) [Suzuki 1993]
Temperature optimum in Curvularia lunata: 20 °C (assay at) [Zuidweg 1968]; 35 °C (30 mM sodium phosphate buffer) [Suzuki 1993]
Temperature range in Curvularia lunata: 2-15 °C (2fold decrease of activity with increase of temperature, temperatures above 25°C unfavourable) [Zuidweg 1968]
Thermal stability in Curvularia lunata: 2 °C (crude extract, 7 mg/ml, 24 h, loss of half the activity, DEAE fraction unstable) [Zuidweg 1968]; 30 °C (30 min, 30 mM sodium phosphate buffer, pH 8.0, decrease to 30%, improved to 45-70% by addition of 1 mM GSH, 0.2 mM 11-deoxycortisol, 0.5 mM PMSF or 20% glycerol) [Suzuki 1993]
Stability in Curvularia lunata: alpha-lipoic acid, during DEAE chromatography stabilizes [Zuidweg 1968]; EDTA, stabilizes during purification [Zuidweg 1968]; GSH, stabilizes during purification, as well as other sulfhydryl compounds [Zuidweg 1968]; Tween 80, positive influence on activity conservation during extraction and fractionation [Zuidweg 1968]; 11-deoxycortisol, partially stabilizes [Suzuki 1993]; glycerol, partially stabilizes [Suzuki 1993]; GSH, partially stabilizes [Suzuki 1993]; PMSF, partially stabilizes [Suzuki 1993]
Storage in Curvularia lunata: -30°C, extract precipitate stable, solution less stable, DEAE fraction unstable [Zuidweg 1968]; -30°C, preserved by Tween 80, conservation of activity [Zuidweg 1968]; 0°C, preserved by Tween 80, conservation of activity [Zuidweg 1968]; 2°C, crude extract loses 50% activity in 24 h [Zuidweg 1968]; purified or partially purified enzyme unstable during storage [Zuidweg 1968]; -80°C, purified, 200 mM sodium phosphate buffer, pH 8.0, 0.2 mM 11-deoxycortisol, 20% glycerol, 0.1 mM GSH, 0.1% sodium cholate, several days without loss of activity [Suzuki 1993]
Purification in Curvularia lunata: ammonium sulfate fractionation, ion-exchange chromatography [Zuidweg 1968]; Triton X-100, sodium cholate, column chromatographies [Suzuki 1993]

References:
[Tomkins 1957] Tomkins, G.M.; Michael, P.J.; Curran, J.F. Studies on the nature of steroid 11-beta hydroxylation (1957), Biochim. Biophys. Acta, 23, 655-656.
[Grant 1955] Grant, J.K.; Brownie, A.C. The role of fumarate and TPN in steroid enzymic 11beta-hydroxylation (1955), Biochim. Biophys. Acta, 18, 433-434.
[Zuidweg 1968] Zuidweg, M.H.J. Hydroxylation of Reichstein's compound S with cell-free preparations from Curvularia lunata (1968), Biochim. Biophys. Acta, 152, 144-158.
[Watanuki 1977] Watanuki, M.; Tilley, B.E.; Hall, P.F. Purification and properties of cytochrome p-450 (11beta- and 18-hydroxylase) from bovine adrenocortical mitochondria (1977), Biochim. Biophys. Acta, 483, 236-247.
[Watanuki 1978] Watanuki, M.; Tilley, B.E.; Hall, P.F. Cytochrome P-450 for 11beta- and 18-hydroxylase activities of bovine adrenocortical mitochondria: one enzyme or two? (1978), Biochemistry, 17, 127-130.
[Sato 1978] Sato, H.; Ashida, N.; Suhara, K.; Itagaki, E.; Takemori, S.; Katagiri, M. Properties of an adrenal cytochrome P-450 (P-45011beta) for the hydroxylations of corticosteroids (1978), Arch. Biochem. Biophys., 190, 307-314.
[Ogishima 1989a] Ogishima, T.; Mitani, F.; Ishimura, Y. Isolation of aldosterone synthase cytochrome P-450 from zona glomerulosa mitochondria of rat adrenal cortex (1989), J. Biol. Chem., 264, 10935-10938.
[Cooper 1973] Cooper, D.Y.; Schleyer, H.; Levin, S.S.; Rosenthal, O. Studies on the partially purified heme protein P-450 from the adrenal cortex (1973), Ann. N. Y. Acad. Sci., 212, 227-242.
[Lombardo 1982] Lombardo, A.; Defaye, G.; Guidicelli, C.; Monnier, N.; Chambaz, E.M. Integration of purified adrenocortical cytochrome P-45011beta into phospholipid vesicles (1982), Biochem. Biophys. Res. Commun., 104, 1638-1645.
[Yanigabashi 1986] Yanigabashi, K.; Haniu, M.; Shively, J.E.; Shen, W.H.; Hall, P. The synthesis of aldosterone by the adrenal cortex. Two zones (fasciculata and glomerulosa) possess one enzyme for 11beta-, 18-hydroxylation, and aldehyde synthesis (1986), J. Biol. Chem., 261, 3556-3562.
[Ogishima 1989b] Ogishima, T.; Mitani, F.; Ishimura, Y Isolation of two distinct cytochromes P-45011beta with aldosterone synthase activity from bovine adrenocortical mitochondria (1989), J. Biochem., 105, 497-499.
[Lauber 1989] Lauber, M.; Muller, J. Purification and characterization of two distinct forms of rat adrenal cytochrome P450(11) beta: functional and structural aspects (1989), Arch. Biochem. Biophys., 274, 109-119.
[Seybert 1990] Seybert, D. Lipid regulation of bovine cytochrome P45011beta activity (1990), Arch. Biochem. Biophys., 279, 188-194.
[Tsubaki 1990] Tsubaki, M.; Ichikawa, Y.; Fujimoto, Y.; Yu, N.T.; Hori, H. Active site of bovine adrenocortical cytochrome P-45011beta studied by resonance Raman and electron paramagnetic resonance spectroscopies: distinction from cytochrome P-450scc (1990), Biochemistry, 29, 8805-8812.
[Yanigabashi 1990] Yanigabashi, K.; Kobayashi, Y.; Hall, P.F. Ascorbate as a source of reducing equivalents for the synthesis of aldosterone (1990), Biochem. Biophys. Res. Commun., 170, 1256-1262.
[Delorme 1995] Delorme, C.; Piffeteau, A.; Viger, A.; Marquet, A. Inhibition of bovine cytochrome P-45011beta by 18-unsaturated progesterone derivatives (1995), Eur. J. Biochem., 232, 247-256.
[Delorme 1997] Delorme, C.; Piffeteau, A.; Sobrio, F.; Marquet, A. Mechanism-based inactivation of bovine cytochrome P-45011beta by 18-unsaturated progesterone derivatives (1997), Eur. J. Biochem., 248, 252-260.
[Davioud 1998] Davioud, E.; Piffeteau, A.; Delorme, C.; Coustal, S.; Marquet, A. 18-Vinyldeoxycorticosterone: a potent inhibitor of the bovine cytochrome P-45011beta (1998), Bioorg. Med. Chem., 6, 1781-1788.
[Ohnishi 1993] Ohnishi, T.; Miura, S.; Ichikawa, Y. Photoaffinity labeling of cytochrome P-45011beta with methyltrienolone as a probe for the substrate binding region (1993), Biochim. Biophys. Acta, 1161, 257-264.
[Nagamine 1997] Nagamine, S.; Horisaka, E.; Fukuyama, Y.; Maetani, K.; Matsuzawa, R.; Iwakawa, S.; Asada, S. Stereoselective reductive metabolism of metyrapone and inhibitory activity of metyrapone metabolites, metyrapol enantiomers, on steroid 11beta-hydroxylase in the rat (1997), Biol. Pharm. Bull., 20, 188-192.
[Suzuki 1993] Suzuki, K.; Sanga, K.i.; Chikaoka, Y.; Itagaki, E. Purification and properties of cytochrome P-450 (P-450lun) catalyzing steroid 11beta-hydroxylation in Curvularia lunata (1993), Biochim. Biophys. Acta, 1203, 215-223.
[Zhou 1995] Zhou, M.Y.; Gomez-Sanchez, E.P.; Foecking, M.F.; Gomez-Sanchez, C.E. Cloning and expression of the rat adrenal cytochrome P-450 11B3 (CYP11B3) enzyme cDNA: preferential 18-hydroxylation over 11beta-hydroxylation of DOC (1995), Mol. Cell. Endocrinol., 114, 137-145.
[Kuhn-Velten 1993] Kuhn-Velten, W.N. Norharman (beta-carboline) as a potent inhibitory ligand for steroidogenic cytochromes P450 (CYP11 and CYP17) (1993), Eur. J. Pharmacol., 250, R1-3.
[Wang 2002] Wang, G.M.; Ge, R.S.; Latif, S.A.; Morris, D.J.; Hardy, M.P. Expression of 11beta-hydroxylase in rat Leydig cells (2002), Endocrinology, 143, 621-626.
[Lloyd-MacGilp 2002] Lloyd-MacGilp, S.A.; Torielli, L.; Bechtel, S.; Tripodi, G.; Gomez-Sanchez, C.E.; Zagato, L.; Bernhardt, R.; Kenyon, C.J. Mutations in aldosterone synthase gene of Milan hypertensive rats: phenotypic consequences (2002), Am. J. Physiol., 282, E608-617.
[MacKenzie 2002] MacKenzie, S.M.; Lai, M.; Clark, C.J.; Fraser, R.; Gomez-Sanchez, C.E.; Seckl, J.R.; Connell, J.M.; Davies, E. 11beta-hydroxylase and aldosterone synthase expression in fetal rat hippocampal neurons (2002), J. Mol. Endocrinol., 29, 319-325.
[Ye 2005] Ye, P.; Kenyon, C.J.; MacKenzie, S.M.; Jong, A.S.; Miller, C.; Gray, G.A.; Wallace, A.; Ryding, A.S.; Mullins, J.J.; McBride, M.W.; Graham, D.; Fraser, R.; Connell, J.M.; Davies, E. The aldosterone synthase (CYP11B2) and 11beta-hydroxylase (CYP11B1) genes are not expressed in the rat heart (2005), Endocrinology, 146, 5287-5293.
[Ye 2008] Ye, P.; Kenyon, C.J.; Mackenzie, S.M.; Nichol, K.; Seckl, J.R.; Fraser, R.; Connell, J.M.; Davies, E. Effects of ACTH, dexamethasone, and adrenalectomy on 11beta-hydroxylase (CYP11B1) and aldosterone synthase (CYP11B2) gene expression in the rat central nervous system (2008), J. Endocrinol., 196, 305-311.